Irinotecan
Rattus norvegicus, Comparative Toxicogenomics Database, MeSH D000077146

Irinotecan affects the expression of mRNA:
- Abcb1a, Ada, Adh1c, Adk, Agpat4, Ahcyl1, Amy1, Ankh, Arg2, As3mt, Asb2, Atp2b1, Atp8b1, Birc3, Bub1, C2, Casp1, Cblc, Cck, Cd36, Cdc20, Cela3b, Ces1e, Cftr, Cldn2, Clps, Cxcl11, Cyp27a1, Cyp4b1, Cyp4f1, Ddx3x, Dld, Duox2, Dusp6, Dyrk2, Eml4, Erbb2, Fabp1, Fh, Fmo5, Foxa1, Frk, Gamt, Gata4, Gcg, Gkn1, Gsta3, Gsta4, Gzmb, Hgfac, Hk2, Il13ra1, Il15, Jchain, Lmo7, Maf, Mapk13, Minpp1, Mlxipl, Mtmr4, Nmu, Nr3c2, Pck1, Pde4b, Pip5k1b, Pla2g1b, Pla2g2d, Pld1, Pmp22, Pola1, Pon3, Prap1, Prlr, Pttg1, Rab27a, Ramp1, Rbp2, Reg1a, Reg3b, Reg3g, Rtp4, S100g, Scin, Slc13a2, Slc25a36, Slc31a1, Slc39a4, Slc44a1, Slpi, Sphk1, Stfa3, Stk25, Tesk2, Tff1, Tff3, Tmem37, Tmt1b, Tnfrsf14, Txnrd1, Ubd, Ube2l6, Vldlr, Wdfy1 (PMID 20097248)

Irinotecan results in increased expression of mRNA:
- A2m, Adamts1, B2m, C7, Cd163, Cebpd, Clec10a, Ddit3, Ddit4, Dusp1, Fcgr2b, Fgl2, Fkbp5, G0s2, Gadd45a, Gadd45g, Gem, Gja1, Grem1, Ifitm1, Ifitm3, Igfbp5, Jun, Kcnj8, Map3k6, Mapk1, Msr1, Mt1a, Nfkb1, Nfkbia, Plat, Rarres1, Rgs4, Srpx, Thbs2, Tnfrsf12a, Tnfrsf1a, Tspan4 (PMID 20097248)
- Egr1 (PMID 16280599)
- Tnf (PMID 16815871)

Irinotecan results in decreased expression of mRNA:
- Ccnb1, Ccnb2, Cdca3, Cdk1, Cdkn3, Cks2, Gphn, Knstrn, Magi1, Nusap1, Plcb1, Ube2c, Vps13b (PMID 20097248)
- Aldh18a1, Oat (PMID 30012503)

Irinotecan results in increased expression of protein:
- Ifng, Il1b, Il6, Tnf (PMID 16815871)
- Rela (PMID 18535404)

Irinotecan results in decreased activity of protein:
- Ache (PMID 11740913)

Irinotecan affects the expression of protein:
- Il1b (PMID 18535404)

Irinotecan results in decreased expression of protein:
- Il2 (PMID 16815871)

Interactions in context:
- Ciprofloxacin inhibits the reaction [Irinotecan promotes the reaction [Mitogens results in increased expression of IFNG protein]] (PMID 19401694)
- Irinotecan inhibits the reaction [Lipopolysaccharides results in increased expression of IFNG protein] (PMID 19401694)
- Irinotecan inhibits the reaction [Mitogens results in increased expression of IFNG protein] (PMID 19401694)
- Irinotecan promotes the reaction [Mitogens results in increased expression of IFNG protein] (PMID 19401694)
- Thalidomide inhibits the reaction [Irinotecan results in increased expression of IFNG protein] (PMID 16815871)
- Thalidomide promotes the reaction [Irinotecan results in increased expression of IFNG protein] (PMID 16815871)
- Ciprofloxacin inhibits the reaction [Irinotecan inhibits the reaction [Mitogens results in increased expression of IL10 protein]] (PMID 19401694)
- Irinotecan inhibits the reaction [Mitogens results in increased expression of IL10 protein] (PMID 19401694)
- Ciprofloxacin inhibits the reaction [Irinotecan inhibits the reaction [Lipopolysaccharides results in increased expression of IL1B protein]] (PMID 19401694)
- Irinotecan inhibits the reaction [Lipopolysaccharides results in increased expression of IL1B protein] (PMID 19401694)
- Thalidomide inhibits the reaction [Irinotecan results in increased expression of IL1B protein] (PMID 16815871)
- Thalidomide promotes the reaction [Irinotecan results in increased expression of IL1B protein] (PMID 16815871)
- Ciprofloxacin inhibits the reaction [Irinotecan promotes the reaction [Mitogens results in increased expression of IL2 protein]] (PMID 19401694)
- Irinotecan inhibits the reaction [Mitogens results in increased expression of IL2 protein] (PMID 19401694)
- Irinotecan promotes the reaction [Mitogens results in increased expression of IL2 protein] (PMID 19401694)
- Thalidomide inhibits the reaction [Irinotecan results in decreased expression of IL2 protein] (PMID 16815871)
- Thalidomide promotes the reaction [Irinotecan results in decreased expression of IL2 protein] (PMID 16815871)
- Ciprofloxacin inhibits the reaction [Irinotecan inhibits the reaction [Mitogens results in increased expression of IL6 protein]] (PMID 19401694)
- Ciprofloxacin inhibits the reaction [Irinotecan promotes the reaction [Mitogens results in increased expression of IL6 protein]] (PMID 19401694)
- Irinotecan inhibits the reaction [Mitogens results in increased expression of IL6 protein] (PMID 19401694)
- Irinotecan promotes the reaction [Mitogens results in increased expression of IL6 protein] (PMID 19401694)
- Thalidomide inhibits the reaction [Irinotecan results in increased expression of IL6 protein] (PMID 16815871)
- Irinotecan inhibits the reaction [nitrosobenzylmethylamine results in increased expression of PCNA protein] (PMID 15547733)
- Ciprofloxacin inhibits the reaction [Irinotecan promotes the reaction [Mitogens results in increased expression of TNF protein]] (PMID 19401694)
- [Irinotecan co-treated with Ciprofloxacin] promotes the reaction [Lipopolysaccharides results in increased expression of TNF protein] (PMID 19401694)
- Irinotecan inhibits the reaction [Mitogens results in increased expression of TNF protein] (PMID 19401694)
- Irinotecan promotes the reaction [Mitogens results in increased expression of TNF protein] (PMID 19401694)
- Thalidomide inhibits the reaction [Irinotecan results in increased expression of TNF mRNA] (PMID 16815871)
- Thalidomide inhibits the reaction [Irinotecan results in increased expression of TNF protein] (PMID 16815871)
- UGT1A1 protein results in increased glucuronidation of Irinotecan (PMID 15833930)
- UGT1A7 protein results in increased glucuronidation of Irinotecan (PMID 15833930)
- UGT1A8 protein results in increased glucuronidation of Irinotecan (PMID 15833930)
- UGT1A9 protein results in increased glucuronidation of Irinotecan (PMID 15833930)

Effects on cell and tissue processes:
- [Fluorouracil co-treated with Irinotecan] results in increased apoptotic process, in Hepatocytes, Cell Line, Tumor (PMID 15754201)
- Irinotecan results in increased apoptotic process, in Intestine, Small (PMID 12911669)
- Irinotecan results in increased apoptotic process, in Intestine, Large (PMID 12911669)
- Vorinostat promotes the reaction [[Irinotecan co-treated with Fluorouracil] results in increased apoptotic process], in Hepatocytes, Cell Line, Tumor (PMID 15754201)
- Irinotecan results in decreased arginine biosynthetic process, in Plasma (PMID 30012503)
- Irinotecan results in decreased cell population proliferation, in Intestine, Small (PMID 12911669)
- Irinotecan results in decreased cell population proliferation, in Intestine, Large (PMID 12911669)
- Irinotecan results in decreased citrulline biosynthetic process, in Plasma (PMID 30012503)
- Irinotecan results in decreased cysteine biosynthetic process, in Plasma (PMID 30012503)
- Irinotecan results in decreased eating behavior (PMID 30012503)
- Irinotecan results in increased epithelium regeneration, in Cecum, Mucous Membrane (PMID 30012503)
- Irinotecan results in increased glutamine biosynthetic process, in Plasma (PMID 30012503)
- Irinotecan results in decreased lactate biosynthetic process, in Plasma (PMID 30012503)
- Dronabinol inhibits the reaction [Irinotecan results in increased L-aspartate:2-oxoglutarate aminotransferase activity], in Serum (PMID 30130528)
- Irinotecan results in increased L-aspartate:2-oxoglutarate aminotransferase activity, in Serum (PMID 30130528)
- Irinotecan results in increased L-phenylalanine biosynthetic process, in Plasma (PMID 30012503)
- Irinotecan results in increased necrotic cell death, in Intestine, Small, Cells (PMID 30012503)
- Irinotecan results in increased necrotic cell death, in Cecum, Cells (PMID 30012503)
- Irinotecan results in decreased ornithine biosynthetic process, in Plasma (PMID 30012503)
- Ciprofloxacin inhibits the reaction [Irinotecan inhibits the reaction [Lipopolysaccharides results in increased positive regulation of cytokine production involved in inflammatory response]], in Spleen, Leukocytes (PMID 19401694)
- Ciprofloxacin inhibits the reaction [Irinotecan inhibits the reaction [Mitogens results in increased positive regulation of cytokine production involved in inflammatory response]], in Spleen, Leukocytes (PMID 19401694)
- Ciprofloxacin inhibits the reaction [Irinotecan promotes the reaction [Mitogens results in increased positive regulation of cytokine production involved in inflammatory response]], in Mesentery, Lymph Nodes, Leukocytes (PMID 19401694)
- Irinotecan inhibits the reaction [Lipopolysaccharides results in increased positive regulation of cytokine production involved in inflammatory response], in Spleen, Leukocytes (PMID 19401694)
- Irinotecan inhibits the reaction [Mitogens results in increased positive regulation of cytokine production involved in inflammatory response], in Spleen, Leukocytes (PMID 19401694)
- Irinotecan promotes the reaction [Mitogens results in increased positive regulation of cytokine production involved in inflammatory response], in Mesentery, Lymph Nodes, Leukocytes (PMID 19401694)
- Ciprofloxacin inhibits the reaction [Irinotecan inhibits the reaction [Mitogens results in increased positive regulation of leukocyte proliferation]], in Spleen, Leukocytes (PMID 19401694)
- Ciprofloxacin inhibits the reaction [Irinotecan promotes the reaction [Mitogens results in increased positive regulation of leukocyte proliferation]], in Mesentery, Lymph Nodes, Leukocytes (PMID 19401694)
- Ciprofloxacin inhibits the reaction [Irinotecan results in increased positive regulation of leukocyte proliferation], in Mesentery, Lymph Nodes, Leukocytes (PMID 19401694)
- Ciprofloxacin inhibits the reaction [Irinotecan results in increased positive regulation of leukocyte proliferation], in Spleen, Leukocytes (PMID 19401694)
- Irinotecan inhibits the reaction [Mitogens results in increased positive regulation of leukocyte proliferation], in Spleen, Leukocytes (PMID 19401694)
- Irinotecan promotes the reaction [Mitogens results in increased positive regulation of leukocyte proliferation], in Mesentery, Lymph Nodes, Leukocytes (PMID 19401694)
- Irinotecan results in increased positive regulation of leukocyte proliferation, in Mesentery, Lymph Nodes, Leukocytes (PMID 19401694)
- Irinotecan results in increased positive regulation of leukocyte proliferation, in Spleen, Leukocytes (PMID 19401694)
- Irinotecan results in decreased proline biosynthetic process, in Plasma (PMID 30012503)
- [Dronabinol co-treated with Irinotecan] results in decreased triglyceride biosynthetic process, in Serum (PMID 30130528)
- Irinotecan results in decreased triglyceride biosynthetic process, in Serum (PMID 30130528)
- Irinotecan results in decreased tyrosine biosynthetic process, in Plasma (PMID 30012503)
